A KEGG ortholog group

## Reactions catalysed
  5,10-Methenyltetrahydrofolate + H2O <=> 10-Formyltetrahydrofolate + H+ (R01655)

## Pathways
  One carbon pool by folate (map00670)
  Carbon fixation pathways in prokaryotes (map00720)
  Metabolic pathways (map01100)
  Carbon metabolism (map01200)
  Biosynthesis of cofactors (map01240)

## Modules
  C1-unit interconversion, prokaryotes (M00140)
  Reductive acetyl-CoA pathway (Wood-Ljungdahl pathway) (M00377)

## Functional classification
  Enzymes > 3. Hydrolases > 3.5  Acting on carbon-nitrogen bonds, other than peptide bonds > 3.5.4  In cyclic amidines > 3.5.4.9  this ortholog

This ortholog is methenyltetrahydrofolate cyclohydrolase.
KEGG ortholog K01500
Symbol: fchA
EC: 3.5.4.9

## Cross-references
  COG: COG3404
  GO: 0004477

## References
  Pomper BK et al. A methenyl tetrahydromethanopterin cyclohydrolase and a methenyl tetrahydrofolate cyclohydrolase in Methylobacterium extorquens AM1. Eur J Biochem 261:475-80 (1999) doi:10.1046/j.1432-1327.1999.00291.x
